butachlor
Danio rerio, Comparative Toxicogenomics Database, MeSH C054409

Butachlor results in increased expression of mRNA:
- vtg2 (PMID 22702828)

Interactions in context:
- 2-amino-4-(3,4-(methylenedioxy)benzylamino)-6-(3-methoxyphenyl)pyrimidine inhibits the reaction [[oxadiazon co-treated with butachlor] results in decreased expression of AXIN2 mRNA] (PMID 32504889)
- [oxadiazon co-treated with butachlor] results in decreased expression of AXIN2 mRNA (PMID 32504889)
- 2-amino-4-(3,4-(methylenedioxy)benzylamino)-6-(3-methoxyphenyl)pyrimidine inhibits the reaction [[oxadiazon co-treated with butachlor] results in decreased expression of BCL2A mRNA] (PMID 32504889)
- astaxanthine inhibits the reaction [[oxadiazon co-treated with butachlor] results in decreased expression of BCL2A mRNA] (PMID 32504889)
- [oxadiazon co-treated with butachlor] results in decreased expression of BCL2A mRNA (PMID 32504889)
- [oxadiazon co-treated with butachlor co-treated with astaxanthine] results in increased expression of CASP3A mRNA (PMID 32504889)
- [oxadiazon co-treated with butachlor] results in increased expression of CASP3A mRNA (PMID 32504889)
- 2-amino-4-(3,4-(methylenedioxy)benzylamino)-6-(3-methoxyphenyl)pyrimidine inhibits the reaction [[oxadiazon co-treated with butachlor] results in increased activity of CAT protein] (PMID 32504889)
- astaxanthine inhibits the reaction [[oxadiazon co-treated with butachlor] results in increased activity of CAT protein] (PMID 32504889)
- [oxadiazon co-treated with butachlor] results in increased activity of CAT protein (PMID 32504889)
- 2-amino-4-(3,4-(methylenedioxy)benzylamino)-6-(3-methoxyphenyl)pyrimidine inhibits the reaction [[oxadiazon co-treated with butachlor] results in decreased expression of CTNNB1 mRNA] (PMID 32504889)
- [oxadiazon co-treated with butachlor] results in decreased expression of CTNNB1 mRNA (PMID 32504889)
- 2-amino-4-(3,4-(methylenedioxy)benzylamino)-6-(3-methoxyphenyl)pyrimidine inhibits the reaction [[oxadiazon co-treated with butachlor] results in increased expression of GATA4 mRNA] (PMID 32504889)
- astaxanthine inhibits the reaction [[oxadiazon co-treated with butachlor] results in increased expression of GATA4 mRNA] (PMID 32504889)
- [oxadiazon co-treated with butachlor] results in increased expression of GATA4 mRNA (PMID 32504889)
- [oxadiazon co-treated with butachlor] results in decreased expression of ID2A mRNA (PMID 32504889)
- 2-amino-4-(3,4-(methylenedioxy)benzylamino)-6-(3-methoxyphenyl)pyrimidine inhibits the reaction [[oxadiazon co-treated with butachlor] results in decreased expression of LEF1 mRNA] (PMID 32504889)
- [oxadiazon co-treated with butachlor] results in decreased expression of LEF1 mRNA (PMID 32504889)
- 2-amino-4-(3,4-(methylenedioxy)benzylamino)-6-(3-methoxyphenyl)pyrimidine inhibits the reaction [[oxadiazon co-treated with butachlor] results in increased expression of MYH6 mRNA] (PMID 32504889)
- [oxadiazon co-treated with butachlor] results in increased expression of MYH6 mRNA (PMID 32504889)
- 2-amino-4-(3,4-(methylenedioxy)benzylamino)-6-(3-methoxyphenyl)pyrimidine inhibits the reaction [[oxadiazon co-treated with butachlor] results in increased expression of MYH7 mRNA] (PMID 32504889)
- astaxanthine inhibits the reaction [[oxadiazon co-treated with butachlor] results in increased expression of MYH7 mRNA] (PMID 32504889)
- [oxadiazon co-treated with butachlor] results in increased expression of MYH7 mRNA (PMID 32504889)
- 2-amino-4-(3,4-(methylenedioxy)benzylamino)-6-(3-methoxyphenyl)pyrimidine inhibits the reaction [[oxadiazon co-treated with butachlor] results in increased expression of NPPA mRNA] (PMID 32504889)
- [oxadiazon co-treated with butachlor] results in increased expression of NPPA mRNA (PMID 32504889)
- 2-amino-4-(3,4-(methylenedioxy)benzylamino)-6-(3-methoxyphenyl)pyrimidine inhibits the reaction [[oxadiazon co-treated with butachlor] results in decreased expression of TBX2B mRNA] (PMID 32504889)
- astaxanthine inhibits the reaction [[oxadiazon co-treated with butachlor] results in decreased expression of TBX2B mRNA] (PMID 32504889)
- [oxadiazon co-treated with butachlor] results in decreased expression of TBX2B mRNA (PMID 32504889)
- 2-amino-4-(3,4-(methylenedioxy)benzylamino)-6-(3-methoxyphenyl)pyrimidine inhibits the reaction [[oxadiazon co-treated with butachlor] results in decreased expression of TBX5A mRNA] (PMID 32504889)
- astaxanthine inhibits the reaction [[oxadiazon co-treated with butachlor] results in decreased expression of TBX5A mRNA] (PMID 32504889)
- [oxadiazon co-treated with butachlor] results in decreased expression of TBX5A mRNA (PMID 32504889)
- [oxadiazon co-treated with butachlor co-treated with astaxanthine] results in increased expression of TP53 mRNA (PMID 32504889)
- [oxadiazon co-treated with butachlor] results in increased expression of TP53 mRNA (PMID 32504889)

Effects on cell and tissue processes:
- [oxadiazon co-treated with butachlor] results in increased cardiac muscle cell apoptotic process, in Embryo, Nonmammalian, Heart (PMID 32504889)
- [oxadiazon co-treated with butachlor] affects embryo development, in Embryo, Nonmammalian, Tail (PMID 32504889)
- [oxadiazon co-treated with butachlor] affects embryo development, in Embryo, Nonmammalian, Yolk Sac (PMID 32504889)
- [oxadiazon co-treated with butachlor] results in decreased hatching, in Embryo, Nonmammalian, Heart (PMID 32504889)
- [oxadiazon co-treated with butachlor] results in decreased heart contraction, in Embryo, Nonmammalian, Heart (PMID 32504889)
- 2-amino-4-(3,4-(methylenedioxy)benzylamino)-6-(3-methoxyphenyl)pyrimidine inhibits the reaction [[[oxadiazon co-treated with butachlor] affects lipid catabolic process] which results in increased abundance of Malondialdehyde], in Embryo, Nonmammalian (PMID 32504889)
- astaxanthine inhibits the reaction [[[oxadiazon co-treated with butachlor] affects lipid catabolic process] which results in increased abundance of Malondialdehyde], in Embryo, Nonmammalian (PMID 32504889)
- [oxadiazon co-treated with butachlor] affects lipid catabolic process, in Embryo, Nonmammalian (PMID 32504889)
- [[oxadiazon co-treated with butachlor] affects lipid catabolic process] which results in increased abundance of Malondialdehyde, in Embryo, Nonmammalian (PMID 32504889)
- 2-amino-4-(3,4-(methylenedioxy)benzylamino)-6-(3-methoxyphenyl)pyrimidine inhibits the reaction [[[oxadiazon co-treated with butachlor] affects reactive oxygen species metabolic process] which results in increased abundance of Reactive Oxygen Species], in Embryo, Nonmammalian (PMID 32504889)
- [oxadiazon co-treated with butachlor] affects reactive oxygen species metabolic process, in Embryo, Nonmammalian (PMID 32504889)
- [[oxadiazon co-treated with butachlor] affects reactive oxygen species metabolic process] which results in increased abundance of Reactive Oxygen Species, in Embryo, Nonmammalian (PMID 32504889)
- 2-amino-4-(3,4-(methylenedioxy)benzylamino)-6-(3-methoxyphenyl)pyrimidine affects the reaction [[oxadiazon co-treated with butachlor] affects superoxide dismutase activity], in Embryo, Nonmammalian (PMID 32504889)
- [oxadiazon co-treated with butachlor] affects superoxide dismutase activity, in Embryo, Nonmammalian (PMID 32504889)
